Organism: Homo sapiens

Subunits
Cyclin-H (CCNH, UniProt P51946). Regulates CDK7, the catalytic subunit of the CDK-activating kinase (CAK) enzymatic complex. CAK activates the cyclin-associated kinases CDK1, CDK2, CDK4 and CDK6 by threonine phosphorylation. CAK complexed to the core-TFIIH basal transcription factor activates RNA polymerase II by serine phosphorylation of the repetitive C-terminal domain (CTD) of its large subunit (POLR2A), allowing its escape from the promoter and elongation of the transcripts. Involved in cell cycle control and in RNA transcription by RNA polymerase II. Its expression and activity are constant throughout the cell cycle.
Cell division protein kinase 7 (CDK7, UniProt P50613), EC 2.7.11.22; 2.7.11.23. Cyclin-dependent kinases (CDKs) are activated by the binding to a cyclin and mediate the progression through the cell cycle. Each different complex controls a specific transition between two subsequent phases in the cell cycle. CDK7 is the catalytic subunit of the CDK-activating kinase (CAK) complex, a serine-threonine kinase. CAK activates the cyclin-associated kinases CDK1, CDK2, CDK4 and CDK6 by threonine phosphorylation. CAK complexed to the core-TFIIH basal transcription factor activates RNA polymerase II by serine phosphorylation of the repetitive C-terminus domain (CTD) of its large subunit (POLR2A), allowing its escape from the promoter and elongation of the transcripts. Involved in cell cycle control and in RNA transcription by RNA polymerase II. Its expression and activity are constant throughout the cell cycle
TFIIH basal transcription factor complex helicase XPD subunit (ERCC2, UniProt P18074), EC 3.6.4.12. ATP-dependent 5'-3' DNA helicase, component of the core-TFIIH basal transcription factor. Involved in nucleotide excision repair (NER) of DNA by opening DNA around the damage, and in RNA transcription by RNA polymerase II by anchoring the CDK-activating kinase (CAK) complex, composed of CDK7, cyclin H and MAT1, to the core-TFIIH complex. Involved in the regulation of vitamin-D receptor activity. As part of the mitotic spindle-associated MMXD complex it plays a role in chromosome segregation. Might have a role in aging process and could play a causative role in the generation of skin cancers.
CDK-activating kinase assembly factor MAT1 (MNAT1, UniProt P51948). Stabilizes the cyclin H-CDK7 complex to form a functional CDK-activating kinase (CAK) enzymatic complex. CAK activates the cyclin-associated kinases CDK1, CDK2, CDK4 and CDK6 by threonine phosphorylation. CAK complexed to the core-TFIIH basal transcription factor activates RNA polymerase II by serine phosphorylation of the repetitive C-terminal domain (CTD) of its large subunit (POLR2A), allowing its escape from the promoter and elongation of the transcripts. Involved in cell cycle control and in RNA transcription by RNA polymerase II.

Enzyme or complex: ERCC2/CAK complex